Platelet calcium homeostasis

Organism: Homo sapiens
Source: Reactome R-HSA-418360

Part of: Platelet homeostasis
Contains the pathways:
- Elevation of cytosolic Ca2+ levels
- Reduction of cytosolic Ca++ levels

Ca2+ homeostasis is controlled by processes that elevate or counter the elevation of cytosolic Ca2+. During steady state conditions, cytoplasmic Ca2+ is reduced by the accumulation of Ca2+ in intracellular stores and by Ca2+ extrusion. The primary intracellular calcium store in platelets is the dense tubular system, the equivalent of the ER system in other cell types. Ca2+ is extruded by Ca2+-ATPases including plasma membrane Ca2+ ATPases (PMCAs) and sarco/endoplasmic reticulum Ca2+ -ATPase isoforms (SERCAs).
Activation of non- excitable cells involves the agonist-induced elevation of cytosolic Ca2+, an essential process for platelet activation. It occurs through Ca2+ release from intracellular stores and Ca2+ entry through the plasma membrane. Ca2+ store release involves phospholipase C (PLC)-mediated production of inositol-1,4,5-trisphosphate (IP3), which in turn stimulates IP3 receptor channels to release Ca2+ from intracellular stores. This is followed by Ca2+ entry into the cell through plasma membrane calcium channels, a process referred to as store-operated calcium entry (SOCE). Stromal interaction molecule 1 (STIM1), a Ca2+ sensor molecule in intracellular stores, and the four transmembrane channel protein Orai1 are the key players in platelet SOCE. Other major Ca2+ entry mechanisms are mediated by the direct receptor-operated calcium (ROC) channel, P2X1 and transient receptor potential channels (TRPCs).
PMID: 19422456, 18308196

Genes (sub-pathways included) (28): ATP2A1, ATP2A2, ATP2A3, ATP2B1, ATP2B2, ATP2B3, ATP2B4, CALM1, ITPR1, ITPR2, ITPR3, ORAI1, ORAI2, P2RX1, P2RX2, P2RX3, P2RX4, P2RX5, P2RX6, P2RX7, SLC8A1, SLC8A2, SLC8A3, SRI, STIM1, TRPC3, TRPC6, TRPC7